A compound

[Properties]
Formula: C9H13NO4
Exact mass: 199.0845
Mol weight: 199.20

[Reactions]
L-Dihydroanticapsin + NAD+ <=> this compound + NADH + H+ (R10917, EC 1.1.1.385)
this compound + L-Alanine + ATP <=> Bacilysin + Orthophosphate + ADP (R11064, EC 6.3.2.49)

[Pathways]
Biosynthesis of various antibiotics (map00998)
Metabolic pathways (map01100)
Biosynthesis of secondary metabolites (map01110)

[Modules]
Bacilysin biosynthesis, prephenate => bacilysin (M00787)

Name of this compound: L-Anticapsin
KEGG compound C20941
Also called: Anticapsin

[Cross-references]
CAS: 28978-07-6
PubChem: 254741403
